# ATP:gentamicin-A 2''-adenylyltransferase
KEGG reaction R09047

[Equation]
ATP + Gentamicin A <=> Diphosphate + 2''-Adenylylgentamicin A

[Compounds]
ATP (C00002, C10H16N5O13P3)
Diphosphate (C00013, H4P2O7)
Gentamicin A (C01917, C18H36N4O10)
2''-Adenylylgentamicin A (C18136, C28H48N9O16P)

[Substrate-product pairs]
Gentamicin A / 2''-Adenylylgentamicin A (RC00078)

[Enzymes]
gentamicin 2''-nucleotidyltransferase (EC 2.7.7.46)
